Different functions of metabolism and the impact on cancer metastasis
Metabolic adaptations in cancer progression. Yiming Peng-Winkler, et al. Physiol Rev. 2026 Jan 01;106(1). PMC7618854, F1

Metabolism exerts manifold functions including the generation of energy such as adenosine triphosphate (ATP) from the breakdown of nutrients such as carbohydrates, amino acids or lipids (bioenergetics), the assembly of macromolecules as cellular building blocks such as nucleic acids, membranes and proteins (anabolism), the maintenance of a redox homeostasis through generation and usage of cofactors and the influence on signaling and communication by acting as ligands, tuning the activity of signal pathways, regulating expression, posttranslational modification (PTM, e.g., phosphorylation, P) or degradation. These functions can act on all steps of metastasis formation such as invasion and migration, survival in the circulation, tumor dormancy, interaction with cells in the tumor microenvironment and outgrowth at a distant site
